A hypothetical unifying mechanism linking DNA hypomethylation due to chemicals and nutrient deficiency or imbalance
Hypothesis: a Unifying Mechanism for Nutrition and Chemicals as Lifelong Modulators of DNA Hypomethylation. Duk-Hee Lee, et al. Environ Health Perspect. 2009 Dec;117(12):1799-1802. PMC2799450, Figure 1

A hypothetical unifying mechanism linking DNA hypomethylation due to chemicals and nutrient deficiency or imbalance. Vit, vitamin. DNA methylation pattern can be disturbed because of depletion of GSH when it is chronically consumed for conjugation of chemicals and their metabolites. Under usual circumstances, metabolism of homocysteine contributes to both the methionine and GSH synthesis pathways. In the presence of chemicals such as persistent organic pollutants that deplete GSH, contribution to the methionine pathway may be diminished because of greater need to synthesize GSH (numbered boxes on the right).
